EC 3.1.4.43, glycerophosphoinositol inositolphosphodiesterase (SABIO-RK enzyme)
Other names: 1-(sn-glycero-3-phospho)-1D-myo-inositol inositolphosphohydrolase; 1,2-cyclic-inositol-phosphate phosphodiesterase; D-myo-inositol 1:2-cyclic phosphate 2-phosphohydrolase; D-inositol 1,2-cyclic phosphate 2-phosphohydrolase; D-myo-inositol 1,2-cyclic phosphate 2-phosphohydrolase; 1-D-myo-inositol-1,2-cyclic-phosphate 2-inositolphosphohydrolase; inositol-1,2-cyclic-phosphate 2-inositolphosphohydrolase
Class: Hydrolases > Acting on ester bonds > Phosphoric diester hydrolases

Reactions measured:
- H2O + sn-Glycero-3-phospho-1-inositol <-> Glycerol + 1D-myo-Inositol 1-phosphate
- H2O + D-myo-Inositol 1,2-cyclic phosphate <-> 1D-myo-Inositol 1-phosphate